Organism: Homo sapiens
Source: CellPhoneDB, functional category of intercellular communication
Parent category: ligand

Members (158):
- BMP10, BMP15, BMP2, BMP4, BMP5, BMP6, BMP7, BMP8A, CCL1, CCL11, CCL13, CCL14, CCL15, CCL16, CCL17, CCL18, CCL19, CCL2, CCL20, CCL21, CCL22, CCL23, CCL24, CCL25, CCL26, CCL27, CCL28, CCL3, CCL3L1, CCL4, CCL5, CCL7, CCL8, CD40LG, CD70, CER1, CLCF1, CSF1, CSF2, CSF3, CX3CL1, CXCL1, CXCL10, CXCL11, CXCL12, CXCL13, CXCL14, CXCL2, CXCL3, CXCL5
- CXCL6, CXCL8, CXCL9, EBI3, FASLG, FLT3LG, GDF1, GDF10, GDF11, GDF2, GDF3, GDF5, GDF6, GDF7, GDF9, IFNA10, IFNA14, IFNA16, IFNA17, IFNA2, IFNA21, IFNA4, IFNA5, IFNA6, IFNA7, IFNA8, IFNB1, IFNE, IFNG, IFNK, IFNL1, IFNL2, IFNL3, IFNW1, IL10, IL11, IL12A, IL12B, IL13, IL15, IL15RA, IL17A, IL17C, IL17F, IL17RA, IL17RB, IL17RE, IL18, IL19, IL1A
- IL1B, IL1F10, IL1R2, IL1RAP, IL1RL1, IL1RN, IL2, IL20, IL21, IL22, IL23A, IL24, IL25, IL26, IL27, IL3, IL33, IL34, IL36A, IL36B, IL36G, IL36RN, IL37, IL4, IL4R, IL5, IL6, IL6R, IL6ST, IL7, IL7R, IL9, IL9R, LEFTY1, LEFTY2, LIF, LTA, MSTN, NODAL, OSM, PF4, PPBP, SPP1, TGFB3, THPO, TNF, TNFSF10, TNFSF11, TNFSF12, TNFSF13
- TNFSF13B, TNFSF14, TNFSF15, TNFSF18, TNFSF9, TSLP, XCL1, XCL2

Category: cytokine